Bacteriochlorophyll biosynthesis (light-independent) in Chlorobium luteolum (strain DSM 273 / BCRC 81028 / 2530) (Pelodictyon luteolum)

Class: Porphyrin-containing compound metabolism

Member: Light-independent protochlorophyllide reductase subunit B, gene bchB (Plut_0216), UniProt Q3B6C7, EC 1.3.7.7
  chlorophyllide a + oxidized 2[4Fe-4S]-[ferredoxin] + 2 ADP + 2 phosphate = protochlorophyllide a + reduced 2[4Fe-4S]-[ferredoxin] + 2 ATP + 2 H2O [RHEA:28202]
  Cofactors: [4Fe-4S] cluster
  Evidence for the pathway: by sequence model
Member: Light-independent protochlorophyllide reductase iron-sulfur ATP-binding protein, gene bchL (Plut_0217), UniProt Q3B6C6, EC 1.3.7.7
  chlorophyllide a + oxidized 2[4Fe-4S]-[ferredoxin] + 2 ADP + 2 phosphate = protochlorophyllide a + reduced 2[4Fe-4S]-[ferredoxin] + 2 ATP + 2 H2O [RHEA:28202]
  Cofactors: [4Fe-4S] cluster
  Function: Component of the dark-operative protochlorophyllide reductase (DPOR) that uses Mg-ATP and reduced ferredoxin to reduce ring D of protochlorophyllide (Pchlide) to form chlorophyllide a (Chlide). This reaction is light-independent. The L component serves as a unique electron donor to the NB-component of the complex, and binds Mg-ATP.
  Evidence for the pathway: by sequence model
Member: Light-independent protochlorophyllide reductase subunit N, gene bchN (Plut_0215), UniProt Q3B6C8, EC 1.3.7.7
  chlorophyllide a + oxidized 2[4Fe-4S]-[ferredoxin] + 2 ADP + 2 phosphate = protochlorophyllide a + reduced 2[4Fe-4S]-[ferredoxin] + 2 ATP + 2 H2O [RHEA:28202]
  Cofactors: [4Fe-4S] cluster
  Function: Component of the dark-operative protochlorophyllide reductase (DPOR) that uses Mg-ATP and reduced ferredoxin to reduce ring D of protochlorophyllide (Pchlide) to form chlorophyllide a (Chlide). This reaction is light-independent. The NB-protein (BchN-BchB) is the catalytic component of the complex.
  Evidence for the pathway: by sequence model
